Text mining of the figure suggests these Homo sapiens genes: CP

Caption: Glutamine (Gln) is a major N and C source from which N is removed via hydrolysis (glutaminase ❶) and the urea cycle (❷). These reactions are both fractionating against 15N thereby yielding 15N-depleted urea and arginine (Arg). Therefore, build-up and recycling rather than excretion of Arg (dotted arrow) tend to deplete cancer cells of 15N. Cells are also 13C-enriched due to the fixation of bicarbonate by carbamoyl-phosphate (CP) synthesis (to feed the urea cycle ❸) and the anaplerotic pathway (❹), as well as a lower 13C content in non-structural lipids (dotted arrow). Lipids that are 13C-depleted come from the natural 13C-depletion in acetyl-CoA (Ac-CoA) (inherited from naturally 13C-depleted C-atom positions in glucose) and the isotope effect of pyruvate dehydrogenase (❺). Amine acceptors are denoted as ‘A’ and oxaloacetate (OAA) converted to aspartate (Asp) is provided as an example. 2OG, 2-oxoglutarate; Pyr, pyruvate; Lact, lactate. The potential contribution of respiration (CO2 loss) and lactate excretion to the natural 13C-abundance is described in .
Paper: 13C and 15N natural isotope abundance reflects breast cancer cell metabolism. Illa Tea, et al. Sci Rep. 2016;6:34251. PMC5039687, F4
Pathway figure: 13C and 15N natural isotope abundance reflects breast cancer cell metabolism
